torYZ
Escherichia coli K-12 MG1655, RegulonDB 14.5

Location: 1954578-1958132, reverse strand
Promoter sequences: the transcription start is the capital letter

Genes in order:
1. torY (b1873): cytochrome c quinol dehydrogenase TorY
2. torZ (b1872): trimethylamine N-oxide reductase 2

Transcription units:
- torY, torZ. Weak evidence, PMID 11004177.
